One subsystem of Recon 2, a genome-scale metabolic model of Homo sapiens, version 2.04: 309 reactions and 33 genes (part 1 of 2).

1. 5-glutamyl-10FTHF transport, mitochondrial
   10-formyltetrahydrofolate-[Glu](5) [mitochondrion] -> 10-formyltetrahydrofolate-[Glu](5) [cytosol]
   Evidence: PMID 11375437
   Note: mechanism is unknown IT

2. 6-glutamyl-10FTHF transport, mitochondrial
   10-formyltetrahydrofolate-[Glu](6) [mitochondrion] -> 10-formyltetrahydrofolate-[Glu](6) [cytosol]
   Evidence: PMID 11375437
   Note: mechanism is unknown IT

3. 7-glutamyl-10FTHF transport, mitochondrial
   10-formyltetrahydrofolate-[Glu](7) [mitochondrion] -> 10-formyltetrahydrofolate-[Glu](7) [cytosol]
   Evidence: PMID 11375437
   Note: mechanism is unknown IT

4. 10-Formyltetrahydrofolate mitochondrial transport via diffusion
   10-Formyltetrahydrofolate [cytosol] <-> 10-Formyltetrahydrofolate [mitochondrion]
   Evidence: PMID 11375437

5. 11-deoxycortisol intracellular transport
   11-deoxycortisol [cytosol] <-> 11-deoxycortisol [mitochondrion]
   Note: unknown mechanism NJ

6. 11-deoxycorticosterone intracellular transport
   11-deoxycorticosterone [cytosol] <-> 11-deoxycorticosterone [mitochondrion]
   Note: unknown mechanism NJ

7. 24,25-Dihydroxyvitamin D2 transport from mitochondria
   24R,25-Dihyoxyvitamin D2 [mitochondrion] -> 24R,25-Dihyoxyvitamin D2 [cytosol]

8. 24,25-Dihydroxyvitamin D3 transport from mitochondria
   (24R)-24,25-dihydroxycalciol [mitochondrion] -> (24R)-24,25-dihydroxycalciol [cytosol]

9. 3-amino-isobutyrate transport, mitochondrial
   (S)-3-aminoisobutyric acid [mitochondrion] -> (S)-3-aminoisobutyric acid [cytosol]
   Genes: (ABAT) or (ABAT)

10. 3-methyl-2-oxobutanoate mitochondrial transport via proton symport
   H+ [cytosol] + 3-methyl-2-oxobutanoate [cytosol] -> H+ [mitochondrion] + 3-methyl-2-oxobutanoate [mitochondrion]
   Evidence: PMID 8428987

11. 3-Methyl-2-oxopentanoate mitochondrial transport via proton symport
   H+ [cytosol] + 3-methyl-2-oxopentanoate [cytosol] -> H+ [mitochondrion] + 3-methyl-2-oxopentanoate [mitochondrion]
   Evidence: PMID 8428987

12. 4-aminobutanoate mitochondrial transport via diffusion
   4-Aminobutanoate [cytosol] <-> 4-Aminobutanoate [mitochondrion]
   Evidence: PMID 10407778

13. 4-methyl-2-oxopentanoate mitochondrial transport  via proton symport
   H+ [cytosol] + 4-methyl-2-oxopentanoate [cytosol] -> H+ [mitochondrion] + 4-methyl-2-oxopentanoate [mitochondrion]
   Evidence: PMID 8428987

14. 4-methylpentanal transport (mitochondria)
   4-methylpentanal [cytosol] <-> 4-methylpentanal [mitochondrion]
   Evidence: PMID 8428987

15. 5-glutamyl-THF transport,m mitochondrial
   pentaglutamyl folate (THF) [mitochondrion] -> pentaglutamyl folate (THF) [cytosol]
   Evidence: PMID 11375437
   Note: unknown mechanism. IT

16. 6-glutamyl-DHF transport,m mitochondrial
   hexaglutamyl folate (DHF) [mitochondrion] -> hexaglutamyl folate (DHF) [cytosol]
   Evidence: PMID 11375437
   Note: unknown mechanism. IT

17. 6-glutamyl-THF transport,m mitochondrial
   hexaglutamyl folate (THF) [mitochondrion] -> hexaglutamyl folate (THF) [cytosol]
   Evidence: PMID 11375437
   Note: unknown mechanism. IT

18. 7-glutamyl-DHF transport,m mitochondrial
   heptaglutamyl folate (DHF) [mitochondrion] -> heptaglutamyl folate (DHF) [cytosol]
   Evidence: PMID 11375437
   Note: unknown mechanism. IT

19. 7-glutamyl-THF transport,m mitochondrial
   heptaglutamyl folate (THF) [mitochondrion] -> heptaglutamyl folate (THF) [cytosol]
   Evidence: PMID 11375437
   Note: unknown mechanism. IT

20. Aminoacetone transport (mitochondrial)
   ammonioacetone [mitochondrion] -> ammonioacetone [cytosol]

21. Acetoacetate mitochondrial transport via H+ symport
   H+ [cytosol] + acetoacetate [cytosol] <-> H+ [mitochondrion] + acetoacetate [mitochondrion]
   Genes: SLC16A1
   Evidence: PMID 28726, 627555
   Note: IT, TDV changed name from "tm2" to "t2m" - NCD

22. Active transport, EC 1.3.1.27
   pyruvate [mitochondrion] + acetoacetate [cytosol] <-> pyruvate [cytosol] + acetoacetate [mitochondrion]

23. pyruvate mitochondrial transport via proton symport
   H+ [cytosol] + pyruvate [cytosol] <-> H+ [mitochondrion] + pyruvate [mitochondrion]
   Genes: SLC16A1
   Evidence: PMID 14598172, 6987111
   Note: IF changed name from "tm" to "t2m" - NCD

24. acetaldehyde mitochondrial diffusion
   acetaldehyde [mitochondrion] <-> acetaldehyde [cytosol]
   Evidence: PMID 9028626

25. acetone mitochondrial transport via proton symport
   H+ [cytosol] + Acetone [cytosol] <-> H+ [mitochondrion] + Acetone [mitochondrion]
   Genes: SLC16A1

26. Free diffusion
   Acetone [mitochondrion] -> Acetone [extracellular space]
   Evidence: PMID 4358819 Closed in the default model.

27. O-acetylcarnintine transport into mitochondria via diffusion
   O-acetylcarnitine [cytosol] -> O-acetylcarnitine [mitochondrion]
   Genes: SLC25A20
   Evidence: PMID 14598172, 977593

28. acetate mitochondrial transport via proton symport
   H+ [cytosol] + acetate [cytosol] <-> H+ [mitochondrion] + acetate [mitochondrion]
   Evidence: PMID 10198029, 15755952

29. adenosine facilated transport in mitochondria
   Adenosine [cytosol] <-> Adenosine [mitochondrion]
   Genes: SLC29A1
   Evidence: PMID 10722669, 12838422, 14607828

30. aldosterone intracellular transport
   aldosterone [cytosol] <-> aldosterone [mitochondrion]
   Note: specific mechanism not known NJ

31. S-Adenosyl-L-methionine reversible transport, mitochondrial
   S-Adenosyl-L-methionine [cytosol] + S-Adenosyl-L-homocysteine [mitochondrion] <-> S-Adenosyl-L-homocysteine [cytosol] + S-Adenosyl-L-methionine [mitochondrion]
   Genes: (SLC25A26) or (SLC25A26) or (SLC25A26)
   Evidence: PMID 14674884
   Note: Added by RS/TV (6/17/05)

32. diffusion of S-Adenosyl-L-homocysteine
   S-Adenosyl-L-homocysteine [mitochondrion] <-> S-Adenosyl-L-homocysteine [cytosol]
   Evidence: PMID 8283303

33. diffusion of S-Adenosyl-L-methionine
   S-Adenosyl-L-methionine [cytosol] <-> S-Adenosyl-L-methionine [mitochondrion]

34. L-asparagine transport, mitochondrial
   L-asparagine [cytosol] -> L-asparagine [mitochondrion]

35. ADP/ATP transporter, mitochondrial, EC 2.7.4.6
   ADP [cytosol] + ATP [mitochondrion] -> ATP [cytosol] + ADP [mitochondrion]
   Genes: (SLC25A4) or (SLC25A6) or (SLC25A5)
   Evidence: PMID 14598172

36. Beta-alanine reversible mitochondrial transport (diffusion)
   beta-alanine [cytosol] <-> beta-alanine [mitochondrion]
   Evidence: PMID 15304357

37. (R)-3-Hydroxybutanoate mitochondrial transport via H+ symport
   H+ [cytosol] + (R)-3-hydroxybutyrate [cytosol] <-> H+ [mitochondrion] + (R)-3-hydroxybutyrate [mitochondrion]
   Evidence: PMID 3427918

38. Biotin reversible transport via proton symport, mitochondria
   H+ [cytosol] + Biotin [cytosol] <-> H+ [mitochondrion] + Biotin [mitochondrion]
   Genes: SLC16A1
   Evidence: PMID 12949353, 15121743, 16011464

39. Butyrate mitochondrial transport via proton symport, reversible
   H+ [cytosol] + butyrate [cytosol] <-> H+ [mitochondrion] + butyrate [mitochondrion]
   Genes: SLC16A1

40. Cob(II)alamine transport, mitochondrial
   Cob(II)alamin [cytosol] -> Cob(II)alamin [mitochondrion]
   Genes: MMAA
   Evidence: PMID 12438653, 14633777, 6313022

41. Calcitroic acid transport from mitochondria
   Calcitroic acid (D3) [mitochondrion] -> Calcitroic acid (D3) [cytosol]

42. intracellular transport
   CDP-diacylglycerol(2-) [cytosol] <-> CDP-diacylglycerol(2-) [mitochondrion]
   Note: unknown mechanism, presumed diffusion NJ

43. choline transport via diffusion (cytosol to mitochondria)
   Choline [cytosol] <-> Choline [mitochondrion]
   Evidence: PMID 10984

44. cholesterol intracellular transport
   cholesterol [lysosome] <-> cholesterol [mitochondrion]
   Genes: STARD3
   Evidence: PMID 12070139, 12370263, 12770731
   Note: specific mechanism not known, proton dependence for trans-mit transport has been suggested, however directionality and stoichiometry has not yet been elucidated. see PMID: 12770731 and others NJ. NS: transport from lysozyme to mitochondria?

45. cholesterol intracellular transport
   cholesterol [endoplasmic reticulum] <-> cholesterol [mitochondrion]
   Evidence: PMID 12370263, 12770731
   Note: specific mechanism not known, proton dependence for trans-mit transport has been suggested, however directionality and stoichiometry has not yet been elucidated. see PMID: 12770731 and others NJ

46. cholesterol intracellular transport
   cholesterol [cytosol] <-> cholesterol [mitochondrion]
   Evidence: PMID 12370263, 12770731
   Note: specific mechanism not known, proton dependence for trans-mit transport has been suggested, however directionality and stoichiometry has not yet been elucidated. see PMID: 12770731 and others NJ

47. CO2 transport (diffusion), mitochondrial
   CO2 [cytosol] <-> CO2 [mitochondrion]
   Evidence: PMID 3081508

48. CoA transporter
   CoA [cytosol] <-> CoA [mitochondrion]
   Genes: SLC25A16
   Evidence: PMID 14598172
   Note: TV May not a "real" transporter, use in heart mitochondria model only

49. cortisol intracellular transport
   cortisol [cytosol] <-> cortisol [mitochondrion]
   Note: unknown mechanism NJ

50. corticosterone intracellular transport
   corticosterone [cytosol] <-> corticosterone [mitochondrion]
   Note: unknown mechanism NJ

51. Cyanide transport via diffusion (mitochondrial)
   hydrogen cyanide [cytosol] <-> hydrogen cyanide [mitochondrion]
   Note: assumed to be readily diffusible  MM

52. cytidine facilated transport in mitochondria
   Cytidine [cytosol] <-> Cytidine [mitochondrion]
   Genes: SLC29A1
   Evidence: PMID 10722669, 12838422, 14607828

53. lipid, flip-flop intracellular transport
   all trans Decaprenyl diphosphate [cytosol] <-> all trans Decaprenyl diphosphate [mitochondrion]
   Evidence: PMID 12840657
   Note: ubiquinone precursor, transport by "diffusion" -> actually beleived to be flip-flop mechanism (PMID: 12840657). NJ

54. deoyguanosine transport in mitochondria
   Deoxyguanosine [cytosol] <-> Deoxyguanosine [mitochondrion]
   Evidence: PMID 3696164

55. dihydrofolate reversible mitochondrial transport
   7,8-Dihydrofolate [cytosol] <-> 7,8-Dihydrofolate [mitochondrion]
   Evidence: PMID 11375437

56. D-lactate transport, mitochondrial
   H+ [cytosol] + (R)-lactate [cytosol] <-> H+ [mitochondrion] + (R)-lactate [mitochondrion]
   Genes: SLC16A1

57. dimethylglycine transport via diffusion (cytosol to mitochondria)
   N,N-dimethylglycine [cytosol] <-> N,N-dimethylglycine [mitochondrion]

58. dATP transport via ADP antiport
   ADP [mitochondrion] + dATP [cytosol] -> ADP [cytosol] + dATP [mitochondrion]
   Genes: SLC25A19
   Evidence: PMID 11226231

59. dATP transport via ATP antiport
   ATP [mitochondrion] + dATP [cytosol] -> ATP [cytosol] + dATP [mitochondrion]
   Genes: SLC25A19
   Evidence: PMID 11226231

60. dUTP transport via ADP antiport
   ADP [mitochondrion] + dUTP [cytosol] -> ADP [cytosol] + dUTP [mitochondrion]
   Genes: SLC25A19
   Evidence: PMID 11226231

61. dUTP transport via ATP antiport
   ATP [mitochondrion] + dUTP [cytosol] -> ATP [cytosol] + dUTP [mitochondrion]
   Genes: SLC25A19
   Evidence: PMID 11226231

62. dTTP transport via ATP antiport
   ATP [mitochondrion] + dTTP [cytosol] -> ATP [cytosol] + dTTP [mitochondrion]
   Genes: SLC25A19
   Evidence: PMID 11226231

63. dTTP transport via ADP antiport
   ADP [mitochondrion] + dTTP [cytosol] -> ADP [cytosol] + dTTP [mitochondrion]
   Genes: SLC25A19
   Evidence: PMID 11226231

64. dCTP transport via ADP antiport
   ADP [mitochondrion] + dCTP [cytosol] -> ADP [cytosol] + dCTP [mitochondrion]
   Genes: SLC25A19
   Evidence: PMID 11226231

65. dCTP transport via ATP antiport
   ATP [mitochondrion] + dCTP [cytosol] -> ATP [cytosol] + dCTP [mitochondrion]
   Genes: SLC25A19
   Evidence: PMID 11226231

66. dGTP transport via ATP antiport
   ATP [mitochondrion] + dGTP [cytosol] -> ATP [cytosol] + dGTP [mitochondrion]
   Genes: SLC25A19
   Evidence: PMID 11226231

67. dGTP transport via ADP antiport
   ADP [mitochondrion] + dGTP [cytosol] -> ADP [cytosol] + dGTP [mitochondrion]
   Genes: SLC25A19
   Evidence: PMID 11226231

68. formaldehyde transport via diffusion (mitochondrial)
   formaldehyde [mitochondrion] <-> formaldehyde [cytosol]

69. iron (II) transport
   H+ [cytosol] + Fe2+ [cytosol] -> H+ [mitochondrion] + Fe2+ [mitochondrion]
   Evidence: PMID 10383398, 12755454
   Note: TDV Lange H, 1999.

70. formate mitochondrial transport
   Formate [mitochondrion] <-> Formate [cytosol]

71. Fumarate:sulfite antiport, mitochondrial
   Sulfite [mitochondrion] + Fumarate [cytosol] <-> Sulfite [cytosol] + Fumarate [mitochondrion]
   Genes: SLC25A10
   Evidence: PMID 14598172, 4441366

72. Fumarate:sulfate antiport, mitochondrial
   Fumarate [cytosol] + sulfate [mitochondrion] <-> Fumarate [mitochondrion] + sulfate [cytosol]
   Genes: SLC25A10
   Evidence: PMID 14598172, 4441366

73. fumarate transport, mitochondrial
   phosphate [mitochondrion] + Fumarate [cytosol] <-> phosphate [cytosol] + Fumarate [mitochondrion]
   Genes: SLC25A10
   Evidence: PMID 14598172, 3587497

74. Fumarate:thiosulfate antiport, mitochondrial
   Fumarate [cytosol] + thiosulfate(2-) [mitochondrion] <-> Fumarate [mitochondrion] + thiosulfate(2-) [cytosol]
   Genes: SLC25A10
   Evidence: PMID 14598172, 4441366

75. Mitochondrial Carrier (MC) TCDB:2.A.29.2.2
   Fumarate [cytosol] + Succinate [mitochondrion] <-> Succinate [cytosol] + Fumarate [mitochondrion]
   Genes: SLC25A10
   Evidence: PMID 10585886, 14598172, 17173541, 18406340, 4424886, 4441366, 5099217, 8329439

76. Mitochondrial Carrier (MC) TCDB:2.A.29.2.2
   Fumarate [cytosol] + (S)-malate(2-) [mitochondrion] <-> (S)-malate(2-) [cytosol] + Fumarate [mitochondrion]
   Genes: SLC25A10
   Evidence: PMID 10585886, 14598172, 17173541, 18406340, 4424886, 4441366, 5099217, 8329439

77. alpha-ketoglutarate/malate transporter
   2-Oxoglutarate [mitochondrion] + (S)-malate(2-) [cytosol] <-> 2-Oxoglutarate [cytosol] + (S)-malate(2-) [mitochondrion]
   Genes: (SLC25A11) or (SLC25A10)
   Evidence: PMID 14598172

78. Mitochondrial Carrier (MC) TCDB:2.A.29.2.2
   2-Oxoglutarate [cytosol] + Succinate [mitochondrion] <-> 2-Oxoglutarate [mitochondrion] + Succinate [cytosol]
   Genes: SLC25A10
   Evidence: PMID 10585886, 14598172, 17173541, 18406340, 4424886, 4441366, 5099217, 8329439

79. Mitochondrial Carrier (MC) TCDB:2.A.29.7.2
   2-Oxoglutarate [cytosol] + Citrate [mitochondrion] <-> 2-Oxoglutarate [mitochondrion] + Citrate [cytosol]
   Genes: SLC25A1
   Evidence: PMID 14598172, 16919238, 17173541, 18406340, 8132483

80. Mitochondrial Carrier (MC) TCDB:2.A.29.7.2
   2-Oxoglutarate [cytosol] + cis-aconitate(3-) [mitochondrion] <-> 2-Oxoglutarate [mitochondrion] + cis-aconitate(3-) [cytosol]
   Genes: SLC25A1
   Evidence: PMID 14598172, 16919238, 17173541, 18406340, 8132483

81. Mitochondrial Carrier (MC) TCDB:2.A.29.7.2
   Citrate [mitochondrion] + cis-aconitate(3-) [cytosol] <-> Citrate [cytosol] + cis-aconitate(3-) [mitochondrion]
   Genes: SLC25A1
   Evidence: PMID 14598172

82. Mitochondrial Carrier (MC) TCDB:2.A.29.7.2
   Isocitrate [mitochondrion] + cis-aconitate(3-) [cytosol] <-> Isocitrate [cytosol] + cis-aconitate(3-) [mitochondrion]
   Genes: SLC25A1
   Evidence: PMID 14598172

83. Mitochondrial Carrier (MC) TCDB:2.A.29.7.2
   Succinate [cytosol] + cis-aconitate(3-) [mitochondrion] <-> Succinate [mitochondrion] + cis-aconitate(3-) [cytosol]
   Genes: SLC25A1
   Evidence: PMID 14598172, 16919238, 17173541, 18406340, 8132483

84. Mitochondrial Carrier (MC) TCDB:2.A.29.7.2
   (S)-malate(2-) [cytosol] + cis-aconitate(3-) [mitochondrion] <-> (S)-malate(2-) [mitochondrion] + cis-aconitate(3-) [cytosol]
   Genes: SLC25A1
   Evidence: PMID 14598172, 16919238, 17173541, 18406340, 8132483

85. Mitochondrial Carrier (MC) TCDB:2.A.29.7.2
   oxalate(2-) [cytosol] + cis-aconitate(3-) [mitochondrion] <-> cis-aconitate(3-) [cytosol] + oxalate(2-) [mitochondrion]
   Genes: SLC25A1
   Evidence: PMID 14598172, 16919238, 17173541, 18406340, 8132483

86. Mitochondrial Carrier (MC) TCDB:2.A.29.7.2
   H+ [cytosol] + 2-Oxoglutarate [mitochondrion] + cis-aconitate(3-) [cytosol] -> H+ [mitochondrion] + 2-Oxoglutarate [cytosol] + cis-aconitate(3-) [mitochondrion]
   Genes: SLC25A1
   Evidence: PMID 14598172

87. Mitochondrial Carrier (MC) TCDB:2.A.29.7.2
   Phosphoenolpyruvate [cytosol] + cis-aconitate(3-) [mitochondrion] -> Phosphoenolpyruvate [mitochondrion] + cis-aconitate(3-) [cytosol]
   Genes: SLC25A1
   Evidence: PMID 14598172

88. Mitochondrial Carrier (MC) TCDB:2.A.29.7.2
   H+ [cytosol] + Succinate [mitochondrion] + cis-aconitate(3-) [cytosol] -> H+ [mitochondrion] + Succinate [cytosol] + cis-aconitate(3-) [mitochondrion]
   Genes: SLC25A1
   Evidence: PMID 14598172

89. succinate transport, mitochondrial
   phosphate [mitochondrion] + Succinate [cytosol] <-> phosphate [cytosol] + Succinate [mitochondrion]
   Genes: SLC25A10
   Evidence: PMID 14598172

90. Mitochondrial Carrier (MC) TCDB:2.A.29.2.2
   Succinate [cytosol] + sulfate [mitochondrion] <-> sulfate [cytosol] + Succinate [mitochondrion]
   Genes: SLC25A10
   Evidence: PMID 10585886, 14598172, 4424886, 4441366, 5099217, 8329439

91. Malate:sulfate antiport, mitochondrial
   (S)-malate(2-) [cytosol] + sulfate [mitochondrion] <-> (S)-malate(2-) [mitochondrion] + sulfate [cytosol]
   Genes: SLC25A10
   Evidence: PMID 14598172, 4441366

92. citrate transport, mitochondrial
   Citrate [cytosol] + (S)-malate(2-) [mitochondrion] <-> Citrate [mitochondrion] + (S)-malate(2-) [cytosol]
   Genes: SLC25A1
   Evidence: PMID 14598172
   Note: antiport with malate IF

93. citrate transport, mitochondrial
   Citrate [cytosol] + Phosphoenolpyruvate [mitochondrion] <-> Phosphoenolpyruvate [cytosol] + Citrate [mitochondrion]
   Genes: SLC25A1
   Evidence: PMID 14598172
   Note: antiport with PEP IF

94. Mitochondrial Carrier (MC) TCDB:2.A.29.7.2
   Citrate [cytosol] + Succinate [mitochondrion] <-> Citrate [mitochondrion] + Succinate [cytosol]
   Genes: SLC25A1
   Evidence: PMID 14598172, 16919238, 17173541, 18406340, 8132483

95. Mitochondrial Carrier (MC) TCDB:2.A.29.7.2
   Citrate [cytosol] + Isocitrate [mitochondrion] <-> Isocitrate [cytosol] + Citrate [mitochondrion]
   Genes: SLC25A1
   Evidence: PMID 14598172

96. Mitochondrial Carrier (MC) TCDB:2.A.29.7.2
   Citrate [mitochondrion] + oxalate(2-) [cytosol] <-> Citrate [cytosol] + oxalate(2-) [mitochondrion]
   Genes: SLC25A1
   Evidence: PMID 14598172, 16919238, 17173541, 18406340, 8132483

97. Mitochondrial Carrier (MC) TCDB:2.A.29.7.2
   H+ [cytosol] + 2-Oxoglutarate [mitochondrion] + Citrate [cytosol] -> H+ [mitochondrion] + 2-Oxoglutarate [cytosol] + Citrate [mitochondrion]
   Genes: SLC25A1
   Evidence: PMID 14598172

98. Mitochondrial Carrier (MC) TCDB:2.A.29.2.7
   2-Oxoglutarate [cytosol] + phosphate [mitochondrion] -> phosphate [cytosol] + 2-Oxoglutarate [mitochondrion]
   Genes: SLC25A10
   Evidence: PMID 10585886, 14598172, 4424886, 4441366, 5099217, 8329439

99. Mitochondrial Carrier (MC) TCDB:2.A.29.7.2
   H+ [cytosol] + 2-Oxoglutarate [mitochondrion] + Isocitrate [cytosol] -> H+ [mitochondrion] + 2-Oxoglutarate [cytosol] + Isocitrate [mitochondrion]
   Genes: SLC25A1
   Evidence: PMID 14598172

100. Mitochondrial Carrier (MC) TCDB:2.A.29.2.1
   2-Oxoglutarate [mitochondrion] + Reduced glutathione [cytosol] <-> 2-Oxoglutarate [cytosol] + Reduced glutathione [mitochondrion]
   Genes: SLC25A11
   Evidence: PMID 15845418

101. Mitochondrial Carrier (MC) TCDB:2.A.29.2.7
   phosphate [mitochondrion] + Reduced glutathione [cytosol] <-> phosphate [cytosol] + Reduced glutathione [mitochondrion]
   Genes: SLC25A10
   Evidence: PMID 15845418, 16600197, 9639574

102. Mitochondrial Carrier (MC) TCDB:2.A.29.7.2
   Isocitrate [mitochondrion] + (S)-malate(2-) [cytosol] <-> Isocitrate [cytosol] + (S)-malate(2-) [mitochondrion]
   Genes: SLC25A1
   Evidence: PMID 14598172, 16919238, 17173541, 18406340, 8132483

103. Mitochondrial Carrier (MC) TCDB:2.A.29.7.2
   Isocitrate [mitochondrion] + Succinate [cytosol] <-> Isocitrate [cytosol] + Succinate [mitochondrion]
   Genes: SLC25A1
   Evidence: PMID 14598172, 16919238, 17173541, 18406340, 8132483

104. Mitochondrial Carrier (MC) TCDB:2.A.29.7.2
   Isocitrate [mitochondrion] + oxalate(2-) [cytosol] <-> Isocitrate [cytosol] + oxalate(2-) [mitochondrion]
   Genes: SLC25A1
   Evidence: PMID 14598172, 16919238, 17173541, 18406340, 8132483

105. Mitochondrial Carrier (MC) TCDB:2.A.29.7.2
   H+ [cytosol] + Isocitrate [cytosol] + Succinate [mitochondrion] -> H+ [mitochondrion] + Isocitrate [mitochondrion] + Succinate [cytosol]
   Genes: SLC25A1
   Evidence: PMID 14598172

106. Mitochondrial Carrier (MC) TCDB:2.A.29.7.2
   Phosphoenolpyruvate [cytosol] + Isocitrate [mitochondrion] -> Isocitrate [cytosol] + Phosphoenolpyruvate [mitochondrion]
   Genes: SLC25A1
   Evidence: PMID 14598172

107. Mitochondrial Carrier (MC) TCDB:2.A.29.7.2
   H+ [cytosol] + Isocitrate [cytosol] + (S)-malate(2-) [mitochondrion] -> H+ [mitochondrion] + Isocitrate [mitochondrion] + (S)-malate(2-) [cytosol]
   Genes: SLC25A1
   Evidence: PMID 14598172

108. Malate:sulfite antiport, mitochondrial
   Sulfite [mitochondrion] + (S)-malate(2-) [cytosol] <-> Sulfite [cytosol] + (S)-malate(2-) [mitochondrion]
   Genes: SLC25A10
   Evidence: PMID 14598172, 4441366

109. malate transport, mitochondrial
   phosphate [mitochondrion] + (S)-malate(2-) [cytosol] <-> phosphate [cytosol] + (S)-malate(2-) [mitochondrion]
   Genes: SLC25A10
   Evidence: PMID 14598172

110. Malate:thiosulfate antiport, mitochondrial
   (S)-malate(2-) [cytosol] + thiosulfate(2-) [mitochondrion] <-> (S)-malate(2-) [mitochondrion] + thiosulfate(2-) [cytosol]
   Genes: SLC25A10
   Evidence: PMID 14598172, 4441366

111. Mitochondrial Carrier (MC) TCDB:2.A.29.7.2
   H+ [cytosol] + (S)-malate(2-) [mitochondrion] + cis-aconitate(3-) [cytosol] -> H+ [mitochondrion] + (S)-malate(2-) [cytosol] + cis-aconitate(3-) [mitochondrion]
   Genes: SLC25A1
   Evidence: PMID 14598172

112. Mitochondrial Carrier (MC) TCDB:2.A.29.2.2
   Sulfite [mitochondrion] + Succinate [cytosol] <-> Sulfite [cytosol] + Succinate [mitochondrion]
   Genes: SLC25A10
   Evidence: PMID 10585886, 14598172, 4424886, 4441366, 5099217, 8329439

113. Mitochondrial Carrier (MC) TCDB:2.A.29.2.2
   Sulfite [mitochondrion] + Malonate [cytosol] <-> Sulfite [cytosol] + Malonate [mitochondrion]
   Genes: SLC25A10
   Evidence: PMID 10585886, 14598172, 4424886, 4441366, 5099217, 8329439

114. Mitochondrial Carrier (MC) TCDB:2.A.29.2.2
   phosphate [mitochondrion] + Malonate [cytosol] <-> phosphate [cytosol] + Malonate [mitochondrion]
   Genes: SLC25A10
   Evidence: PMID 10585886, 14598172, 4424886, 4441366, 5099217, 8329439

115. Mitochondrial Carrier (MC) TCDB:2.A.29.2.2
   sulfate [mitochondrion] + Malonate [cytosol] <-> sulfate [cytosol] + Malonate [mitochondrion]
   Genes: SLC25A10
   Evidence: PMID 10585886, 14598172, 4424886, 4441366, 5099217, 8329439

116. Mitochondrial Carrier (MC) TCDB:2.A.29.7.2
   H+ [cytosol] + Citrate [cytosol] + Succinate [mitochondrion] -> H+ [mitochondrion] + Citrate [mitochondrion] + Succinate [cytosol]
   Genes: SLC25A1
   Evidence: PMID 14598172

117. Mitochondrial Carrier (MC) TCDB:2.A.29.7.2
   H+ [cytosol] + Isocitrate [cytosol] + oxalate(2-) [mitochondrion] -> H+ [mitochondrion] + Isocitrate [mitochondrion] + oxalate(2-) [cytosol]
   Genes: SLC25A1
   Evidence: PMID 14598172

118. Mitochondrial Carrier (MC) TCDB:2.A.29.2.7
   phosphate [mitochondrion] + oxalate(2-) [cytosol] <-> phosphate [cytosol] + oxalate(2-) [mitochondrion]
   Genes: SLC25A10
   Evidence: PMID 10585886, 14598172, 4424886, 4441366, 5099217, 8329439

119. Mitochondrial Carrier (MC) TCDB:2.A.29.7.2
   H+ [cytosol] + Citrate [cytosol] + oxalate(2-) [mitochondrion] -> H+ [mitochondrion] + Citrate [mitochondrion] + oxalate(2-) [cytosol]
   Genes: SLC25A1
   Evidence: PMID 14598172

120. Mitochondrial Carrier (MC) TCDB:2.A.29.7.2
   H+ [cytosol] + cis-aconitate(3-) [cytosol] + oxalate(2-) [mitochondrion] -> H+ [mitochondrion] + oxalate(2-) [cytosol] + cis-aconitate(3-) [mitochondrion]
   Genes: SLC25A1
   Evidence: PMID 14598172

121. L-glutamine transport via electroneutral transporter
   L-glutamine [cytosol] -> L-glutamine [mitochondrion]
   Note: TV (6/7/2005) Study in rat liver (Soboll, 1991)

122. glyoxylate transport, mitochondrial
   glyoxylate [cytosol] <-> glyoxylate [mitochondrion]
   Evidence: PMID 15240345

123. Glycine betaine transport via diffusion (mitochondria to cytosol)
   glycine betaine [mitochondrion] <-> glycine betaine [cytosol]
   Evidence: PMID 8443213

124. glycerol transport
   Glycerol [cytosol] <-> Glycerol [mitochondrion]

125. glycine passive transport to mitochondria
   Glycine [cytosol] <-> Glycine [mitochondrion]
   Evidence: PMID 7388024
   Note: TDV Biochim Biophys Acta. 1980 Jun 6;598(3):588-94

126. guanosine facilated transport in mitochondria
   Guanosine [cytosol] <-> Guanosine [mitochondrion]
   Genes: SLC29A1
   Evidence: PMID 10722669, 12838422, 14607828

127. hydrogen peroxide mitochondrial transport
   Hydrogen peroxide [cytosol] -> Hydrogen peroxide [mitochondrion]
   Evidence: PMID 2989289

128. H2O transport, mitochondrial
   H2O [cytosol] <-> H2O [mitochondrion]
   Genes: AQP8
   Evidence: PMID 15749715

129. Hydroxymethylglutaryl-CoA reversible mitochondrial transport
   Hydroxymethylglutaryl-CoA [cytosol] <-> Hydroxymethylglutaryl-CoA [mitochondrion]
   Evidence: PMID 14713247

130. Uncoupling protein
   H+ [cytosol] -> H+ [mitochondrion]
   Genes: (SLC25A14) or (UCP3) or (UCP3) or (UCP2) or (SLC25A14) or (UCP1) or (SLC25A27)
   Evidence: PMID 14598172

131. Isoleucine mitochondrial transport
   L-isoleucine [cytosol] <-> L-isoleucine [mitochondrion]
   Evidence: PMID 11004451

132. inosine facilated transport in mitochondria
   Inosine [cytosol] <-> Inosine [mitochondrion]
   Genes: SLC29A1
   Evidence: PMID 10722669, 12838422, 14607828

133. leucine mitochondrial transport
   L-leucine [cytosol] <-> L-leucine [mitochondrion]
   Evidence: PMID 11004451

134. L-lactate transport via diffusion (cytosol to mitochondria)
   (S)-lactate [cytosol] -> (S)-lactate [mitochondrion]
   Genes: AQP9
   Evidence: PMID 12096044, 16126913, 9733774 Closed in the default model.

135. L-lactate transport, mitochondrial
   H+ [cytosol] + (S)-lactate [cytosol] -> H+ [mitochondrion] + (S)-lactate [mitochondrion]
   Genes: SLC16A1 Closed in the default model.

136. N-acetyl-L-aspartate transport (mitochondria to cytosol)
   N-acetyl-L-aspartate(2-) [mitochondrion] -> N-acetyl-L-aspartate(2-) [cytosol]
   Evidence: PMID 11279290

137. superoxide anion transport via diffusion (mitochondria)
   superoxide [cytosol] <-> superoxide [mitochondrion]
   Evidence: PMID 12939409

138. O2 transport (diffusion)
   O2 [cytosol] <-> O2 [mitochondrion]
   Evidence: PMID 2551143

139. Octanoyl-CoA transport, diffusion
   Octanoyl-CoA (n-C8:0CoA) [cytosol] -> Octanoyl-CoA (n-C8:0CoA) [mitochondrion]

140. phosphatidylcholine flippase, EC 3.6.3.1
   H2O [cytosol] + ATP [cytosol] + Phosphatidylcholine [mitochondrion] -> ADP [cytosol] + H+ [cytosol] + phosphate [cytosol] + Phosphatidylcholine [cytosol]
   Genes: ATP10A
   Evidence: PMID 10856717, 11353404
   Note: See PMID: 10856717 - FLOPPASE activity no detailed data on which compartment ATP hydrolysis occurs, so for the time being assumed to be cytosolic NJ

141. phosphatidylethanolamine scramblase
   phosphatidylethanolamine [cytosol] <-> phosphatidylethanolamine [mitochondrion]

142. phosphatidylethanolamine flippase, EC 3.6.3.1
   H2O [cytosol] + ATP [cytosol] + phosphatidylethanolamine [cytosol] -> ADP [cytosol] + H+ [cytosol] + phosphate [cytosol] + phosphatidylethanolamine [mitochondrion]
   Genes: (ATP8A1) or (ATP10A)
   Evidence: PMID 10198212, 10856717, 11353404
   Note: See PMID: 10856717 - flippase activity no detailed data on which compartment ATP hydrolysis occurs, so for the time being assumed to be cytosolic NJ

143. Heme transport to cytosol
   Protoheme [mitochondrion] <-> Protoheme [cytosol]
   Note: TDV changed name to"tm" to indicate mitochondrial transport NCD

144. phosphate transporter, mitochondrial
   H+ [cytosol] + phosphate [cytosol] -> H+ [mitochondrion] + phosphate [mitochondrion]
   Genes: (SLC25A3) or (SLC25A3) or (SLC25A3) or (SLC25A3)
   Evidence: PMID 14598172 Closed in the default model.

145. Propionate transport, diffusion
   propionate [cytosol] -> propionate [mitochondrion]
   Evidence: PMID 8135845
   Note: TDV Short-chain fatty acid can diffuse through mitochondrial membrane

146. pregnenolone intracellular transport
   pregnenolone [cytosol] <-> pregnenolone [mitochondrion]
   Note: unknown mechanism NJ

147. L-proline transport, mitochondrial
   L-proline [cytosol] -> L-proline [mitochondrion] Closed in the default model.

148. Facilitated diffusion
   L-glutamate(1-) [mitochondrion] + L-proline [cytosol] <-> L-glutamate(1-) [cytosol] + L-proline [mitochondrion]
   Evidence: PMID 11004451, 8898903

149. aspartate-glutamate mitochondrial shuttle
   H+ [cytosol] + L-glutamate(1-) [cytosol] + L-aspartate(1-) [mitochondrion] -> H+ [mitochondrion] + L-glutamate(1-) [mitochondrion] + L-aspartate(1-) [cytosol]
   Genes: (SLC25A12) or (SLC25A13)
   Evidence: PMID 14598172

150. cysteinesulfinate-aspartate mitochondrial shuttle
   3-Sulfino-L-alanine [mitochondrion] + L-aspartate(1-) [cytosol] <-> 3-Sulfino-L-alanine [cytosol] + L-aspartate(1-) [mitochondrion]
   Genes: (SLC25A13) or (SLC25A12)
   Evidence: PMID 14598172, 486467

151. L-glutamate reversible transport via proton symport, mitochondrial
   H+ [cytosol] + L-glutamate(1-) [cytosol] <-> H+ [mitochondrion] + L-glutamate(1-) [mitochondrion]
   Genes: (SLC25A18) or (SLC25A12) or (SLC25A22) or (SLC25A13)
   Evidence: PMID 14598172

Subsystem: Transport, mitochondrial